BirA regulon
Shewanella amazonensis SB2B, RegPrecise 3

Biological process: Biotin biosynthesis
Effector: Biotin
Regulator family: BirA
Regulator locus tag: Sama_0197
Regulog: BirA - Shewanellaceae
Regulator type: Transcription factor
Regulation mode: repressor
Size: 5 genes in 2 operons
Method: comparative genomics reconstruction; positions are relative to the first gene's start codon

Regulated operons:
- bioB-bioF-bioC-bioD. Site: CAGTAAACC-(15)-CGTTGACAG at -86 (score 7.8). Genes: bioB (Sama_1438): Biotin synthase (EC 2.8.1.6); bioF (Sama_1439): 8-amino-7-oxononanoate synthase (EC 2.3.1.47); bioC (Sama_1440): Biotin synthesis protein bioC; bioD (Sama_1441): Dethiobiotin synthetase (EC 6.3.3.3).
- bioA. Site: CTGTCAACG-(15)-GGTTTACTG at -57 (score 7.8). Genes: bioA (Sama_1437): Adenosylmethionine-8-amino-7-oxononanoate aminotransferase (EC 2.6.1.62).
